One subsystem of Curated model of A. baumannii ATCC 19606 (BioModels MODEL2406250008), a genome-scale metabolic model of Acinetobacter baumannii ATCC 19606 = CIP 70.34 = JCM 6841: 1 reaction and 8 genes.

1. synthesis of eicosanoyl-[acyl-carrier protein], EC 1.1.1.100, 1.3.1.9, 2.3.1.41, 2.3.1.180, 4.2.1.-
   Acetyl-[acyl-carrier protein] + 9 Malonyl-[acyl-carrier protein] + 18 NADPH → 18 NADP+ + Eicosanoyl-[acyl-carrier protein] + 9 CO2 + 9 Acyl-carrier protein  (cytoplasm)
   Genes: PROKKA_03462 and PROKKA_00604 and (PROKKA_03267 or PROKKA_02588 or PROKKA_02772 or PROKKA_00377) and PROKKA_00091 and PROKKA_02657

Genes: PROKKA_03462, PROKKA_00604, PROKKA_03267, PROKKA_02588, PROKKA_02772, PROKKA_00377, PROKKA_00091, PROKKA_02657

Subsystem: c20:0)